Category: fatty acid 7tm a
Organism: Homo sapiens
Source: HPMR, functional category of intercellular communication
Parent category: receptor

Members (4):
1. FFAR1, FFAR2, FFAR3, FFAR4